Causal activity model. Organism: Homo sapiens.

1. molecular function inhibitor activity, enabled by USP10 [PMID 27022092, PMID 32302570]
   input: G3BP1 [PMID 27022092, PMID 32302570]
   part of: negative regulation of cytoplasmic stress granule assembly [PMID 27022092, PMID 32302570]
   directly negatively regulates (-) step 3 (G3BP1 molecular condensate scaffold activity) [PMID 27022092, PMID 32302570]
2. molecular function activator activity, enabled by CAPRIN1 [PMID 32302570]
   input: G3BP1 [PMID 32302570]
   part of: positive regulation of cytoplasmic stress granule assembly [PMID 27022092, PMID 32302570]
   directly positively regulates (+) step 3 (G3BP1 molecular condensate scaffold activity) [PMID 32302570]
3. molecular condensate scaffold activity, enabled by G3BP1 [PMID 32302570, PMID 32302571]
   occurs in: cytoplasmic stress granule [PMID 32302570, PMID 32302571]
   part of: cytoplasmic stress granule assembly [PMID 32302570, PMID 32302571]

Gene products: CAPRIN1, G3BP1, USP10

Model: G3BP1 ability to undergo liquid-liquid phase separation for the formation of stress granules is activated by CAPRIN1 and inhibited by USP10 (Human)